Curated chemical-gene interactions, Comparative Toxicogenomics Database
Organism: Chrysemys picta

Interactions in context:
- the compound inhibits the reaction [[6-fluorotestosterone co-treated with Norgestrel] binds to and results in increased activity of AR protein] (PMID 33049310)
- the compound binds to and results in increased activity of ESR1 protein (PMID 33049310)

Compound: 2,2'-bisphenol F (MeSH C047969)
